One subsystem of Ankrah2021 - Genome scale metabolic model of Drosophila gut microbe Acetobacter fabarum (BioModels MODEL2002040002), a genome-scale metabolic model of Acetobacter fabarum: 3 reactions and 2 genes.

reaction | equation | compartment | EC | gene rule | PMID
N-Acetyl-D-glucosamine(anhydrous)N-Acetylmuramyl-tripeptide amidase (periplasm) | N-Acetyl-D-glucosamine(anhydrous)N-Acetylmuramyl-tripeptide + H2O → L-alanine-D-glutamate-meso-2,6-diaminoheptanedioate + N-Acetyl-D-glucosamine(anhydrous)N-Acetylmuramic acid | periplasm | 3.5.1.28 | HK20_12790 | -
N-Acetyl-D-glucosamine(anhydrous)N-Acetylmuramyl-tetrapeptide amidase (periplasm) | N-Acetyl-D-glucosamine(anhydrous)N-Acetylmuramyl-tetrapeptide + H2O → L-alanine-D-glutamate-meso-2,6-diaminoheptanedioate-D-alanine + N-Acetyl-D-glucosamine(anhydrous)N-Acetylmuramic acid | periplasm | 3.5.1.28 | HK20_12790 | -
1,6-anhydrous-N-Acetylmuramate kinase | 1,6-anhydrous-N-Acetylmuramate + ATP + H2O → N-acetylmuramate 6-phosphate + ADP + H+ | cytoplasm | 2.7.1.- | fig|1670660.4.peg.1421 | -

Subsystem: Murein Recycling